Pathway figure: Solanine Represses Gastric Cancer Growth by Mediating Autophagy Through AAMDC/MYC/ATF4/Sesn2 Signaling Pathway
Paper: Solanine Represses Gastric Cancer Growth by Mediating Autophagy Through AAMDC/MYC/ATF4/Sesn2 Signaling Pathway. Xiaolong Tang, et al. Drug Des Devel Ther. 2023;17:389-402. PMC9922515, F7
Possible Homo sapiens genes, matched automatically to the figure's text: AAMDC, MYC, ATF4, SESN2

Caption: The mechanism of solanine against gastric cancer.
